# LINGO4
Organism: Homo sapiens
Identifier: Q6UY18
Protein name: Leucine-rich repeat and immunoglobulin-like domain-containing nogo receptor-interacting protein 4

Regulation collected from pathway and interaction resources:
- AR (Androgen receptor) regulates transcription of LINGO4 [HTRIdb; PMID 20610535]

Intercellular roles and location: cell surface, ecm, extracellular, ligand, plasma membrane transmembrane, receptor, secreted, transmembrane, transmembrane predicted